Organism: Homo sapiens
Source: CollecTRI2
Regulator class: transcription cofactor
Content: signed links from curated resources and from text mining of abstracts (ExTRI2); counts in brackets are statements of an increase or a decrease

Activated targets (4):
- FOS (Fos proto-oncogene, AP-1 transcription factor subunit): ExTRI2; PMID 9337149
- GADD45A (growth arrest and DNA damage inducible alpha): ExTRI2; PMID 15328371
- MYC (MYC proto-oncogene, bHLH transcription factor): ExTRI2; PMID 9337149
- TP53 (tumor protein p53): ExTRI2; PMID 18628956

Targets with no sign in the literature, given a positive sign by the database's default rules (1):
- ACE2 (angiotensin converting enzyme 2): ExTRI2; PMID 8790821, 35049283

Regulator: TAF6 (TATA-box binding protein associated factor 6)
